MNXR153945: reaction in the MetaNetX namespace

Reaction: diphosphate + AMP + 3'-S-hydroxy-pravastatin-CoA = ATP + CoA + 3'-S-hydroxy-pravastatin
Not balanced or not checked.
Compounds:
- diphosphate (MNXM11; chebi:33019), HO7P2, charge -3, SMILES [H]OP(=O)([O-])OP(=O)([O-])[O-]
- AMP (MNXM728294; chebi:456215), C10H12N5O7P, charge -2, SMILES NC1=NC=NC2=C1N=CN2[C@@H]1O[C@H](COP(=O)([O-])[O-])[C@@H](O)[C@H]1O
- 3'-S-hydroxy-pravastatin-CoA (MNXM744433; biggM:3hpvscoa)
- ATP (MNXM3; chebi:30616), C10H12N5O13P3, charge -4, SMILES NC1=NC=NC2=C1N=CN2[C@@H]1O[C@H](COP(=O)([O-])OP(=O)([O-])OP(=O)([O-])[O-])[C@@H](O)[C@H]1O
- CoA (MNXM727276; chebi:57287), C21H32N7O16P3S, charge -4, SMILES CC(C)(COP(=O)([O-])OP(=O)([O-])OC[C@H]1O[C@@H](N2C=NC3=C2N=CN=C3N)[C@H](O)[C@@H]1OP(=O)([O-])[O-])[C@@H](O)C(=O)NCCC(=O)NCCS
- 3'-S-hydroxy-pravastatin (MNXM744432; biggM:3hpvs), C23H35NaO8, charge 0, SMILES CC(O)C(C)C(=O)OC1CC(O)C=C2C=CC(C)C(CCC(O)CC(O)CC(=O)O[Na])C21

The same reaction in each source database:
- BiGG 3HPVSCOAhc: AMP C10H12N5O7P + Diphosphate + 3'-S-hydroxy-pravastatin-CoA = ATP C10H12N5O13P3 + Coenzyme A + 3'-S-hydroxy-pravastatin
